Pla2g6 (MGI:MGI:1859152)
Organism: Mus musculus
Type: Gene Ontology causal activity model

Annotated activities:
- Pla2g6 has serine hydrolase activity [direct assay: PMID 16818490]